Pathway: glycine biosynthesis
Organism: Yersinia pseudotuberculosis serotype O:1b (strain IP 31758)

Class: Amino-acid biosynthesis

Sub-pathway: glycine from L-serine
Step 1 of 1: Serine hydroxymethyltransferase, gene glyA (YpsIP31758_1158), UniProt A7FFW1, EC 2.1.2.1
  (6R)-5,10-methylene-5,6,7,8-tetrahydrofolate + glycine + H2O = (6S)-5,6,7,8-tetrahydrofolate + L-serine [RHEA:15481]
  Cofactors: pyridoxal 5'-phosphate
  Location: Cytoplasm
  Evidence for the pathway: by sequence model
